A KEGG ortholog group

[Pathways]
- Autophagy - other (map04136)
- Autophagy - yeast (map04138)
- Autophagy - animal (map04140)
- Phagosome (map04145)
- Apelin signaling pathway (map04371)
- Alzheimer disease (map05010)
- Amyotrophic lateral sclerosis (map05014)
- Huntington disease (map05016)
- Spinocerebellar ataxia (map05017)
- Pathways of neurodegeneration - multiple diseases (map05022)
- Shigellosis (map05131)

[Functional classification]
- KEGG Orthology (KO) > Brite Hierarchies > Protein families: metabolism > Protein kinases
- KEGG Orthology (KO) > Brite Hierarchies > Protein families: genetic information processing > Membrane trafficking
- Enzymes > 2. Transferases > 2.7  Transferring phosphorus-containing groups > 2.7.11  Protein-serine/threonine kinases > 2.7.11.1  non-specific serine/threonine protein kinase
- Protein kinases > Serine/threonine kinases: Other > VPS15 family
- Membrane trafficking > Endocytosis > Rab GTPases and associated proteins > Rab associated proteins
- Membrane trafficking > Autophagy > Autophagosome formation proteins > PI3K complex

The ortholog described above: phosphoinositide-3-kinase, regulatory subunit 4
KEGG ortholog K08333
Symbol: PIK3R4, VPS15
EC: 2.7.11.1

[Genes in model organisms]
- Homo sapiens (human): PIK3R4
- Mus musculus (house mouse): Pik3r4
- Drosophila melanogaster (fruit fly): Vps15
- Caenorhabditis elegans (nematode): vps-15
- Saccharomyces cerevisiae (budding yeast): VPS15
- Arabidopsis thaliana (thale cress): VPS15
- Rattus norvegicus (rat): Pik3r4
- Danio rerio (zebrafish): pik3r4
- Schizosaccharomyces pombe (fission yeast): vps15
- Oryza sativa japonica (Japanese rice): 4331010

[Cross-references]
- COG: COG0515 COG2319

[References]
- Panaretou C et al. Characterization of p150, an adaptor protein for the human phosphatidylinositol (PtdIns) 3-kinase. Substrate presentation by phosphatidylinositol transfer protein to the p150.Ptdins 3-kinase complex. J Biol Chem 272:2477-85 (1997) PMID:8999962
- Thoresen SB et al. A phosphatidylinositol 3-kinase class III sub-complex containing VPS15, VPS34, Beclin 1, UVRAG and BIF-1 regulates cytokinesis and degradative endocytic traffic. Exp Cell Res 316:3368-78 (2010) doi:10.1016/j.yexcr.2010.07.008
